One subsystem of Published model iPP668, a genome-scale metabolic model of an organism that the file does not name: 7 reactions.
The model file names no subsystems; reactions are grouped by the subsystem or pathway that their identifiers have in BiGG, VMH, KEGG or MetaCyc, so a group may be only a fragment of its pathway.

- ser-L + thf <-> gly + h2o + mlthf in the mitochondria. Glycine hydroxymethyltransferase  reversible  mitochondrial (EC 2.1.2.1), no gene assigned.
- gly + h + succoa -> 5aop + co2 + coa in the mitochondria. 5 aminolevulinate synthase (EC 2.3.1.37), no gene assigned.
- gly + h + lpam <-> alpam + co2 in the mitochondria. Glycine cleavage complex  lipoamide   mitochondrial (EC 1.4.4.2), no gene assigned.
- alpam + thf -> dhlam + mlthf + nh4 in the mitochondria. Glycine cleavage system  lipoamide  irreversible  mitochondrial (EC 2.1.2.10), no gene assigned.
- gly + h + lpro <-> alpro + co2 in the mitochondria. Glycine cleavage complex  lipoylprotein   mitochondrial (EC 1.4.4.2), no gene assigned.
- alpro + thf -> dhlpro + mlthf + nh4 in the mitochondria. Glycine cleavage complex  lipoylprotein  irreversible  mitochondrial (EC 2.1.2.10), no gene assigned.
- dhlpro + nad <-> h + lpro + nadh in the mitochondria. Glycine cleavage complex  lipoylprotein   mitochondrial (EC 1.8.1.4), no gene assigned.

Subsystem: Glycine, serine and threonine metabolism